RHEA:82619: (E,E)-farnesyl-5,7-dihydroxy-4,6-dimethylphthalide + AH2 + O2 = (E,E)-epoxyfarnesyl-5,7-dihydroxy-4,6-dimethylphthalide + A + H2O

Left side:
- (E,E)-farnesyl-5,7-dihydroxy-4,6-dimethylphthalide [(E,E)-farnesyl-5,7-dihydroxy-4,6-dimethylphthalide(1−)]: CHEBI:232430; formula C25H33O4, charge -1; SMILES CC(C)=CCC/C(C)=C/CC/C(C)=C/C[C@@]1(C)C(=O)C(C)=C([O-])C2=C1COC2=O
- AH2 [hydrogen donor]: CHEBI:17499; formula H2R, charge 0; SMILES [H]*[H]
- O2 [dioxygen]: CHEBI:15379; formula O2, charge 0; SMILES O=O
Right side:
- (E,E)-epoxyfarnesyl-5,7-dihydroxy-4,6-dimethylphthalide [(E,E)-epoxyfarnesyl-5,7-dihydroxy-4,6-dimethylphthalide(1−)]: CHEBI:232431; formula C25H33O5, charge -1; SMILES CC1=C([O-])C2=C(COC2=O)[C@@](C)(C/C=C(\C)CC/C=C(\C)CC[C@@H]2OC2(C)C)C1=O
- A [hydrogen acceptor]: CHEBI:13193; formula R, charge 0; SMILES *
- H2O [water]: CHEBI:15377; formula H2O, charge 0; SMILES O
Reaction SMILES (left to right): CC(C)=CCC/C(C)=C/CC/C(C)=C/C[C@@]1(C)C(=O)C(C)=C([O-])C2=C1COC2=O.[H]*[H].O=O>>CC1=C([O-])C2=C(COC2=O)[C@@](C)(C/C=C(\C)CC/C=C(\C)CC[C@@H]2OC2(C)C)C1=O.*.[H]O[H]
Status: approved, chemically balanced.
Cross-references: MetaCyc RXN-16080

Literature: PMID:25216349
